radial spoke head protein 10B
KEGG ortholog K25458
Symbol: RSPH10B

Functional classification
* KEGG Orthology (KO) > Brite Hierarchies > Protein families: signaling and cellular processes > Cilium and associated proteins
* Cilium and associated proteins > Motile cilia and associated proteins > Radial spoke

Genes in model organisms
* Homo sapiens (human): RSPH10B, RSPH10B2
* Rattus norvegicus (rat): Rsph10b
* Danio rerio (zebrafish): rsph10b
